A human gene variant entry

Variations:
* mutations; OmimVar: 118504

Networks:
* Neuroactive ligand signaling (nt06544)

Diseases:
* Nocturnal frontal lobe epilepsy (H00807)

This variant is CHRNA4 mutation.
KEGG variant 1137v1, Homo sapiens
Type: Loss of function
Gene: CHRNA4  neuronal acetylcholine receptor subunit alpha-4 isoform 1 precursor

References:
* Steinlein OK et al. An insertion mutation of the CHRNA4 gene in a family with autosomal dominant nocturnal frontal lobe epilepsy. Hum Mol Genet 6:943-7 (1997) PMID:9175743
